Haecon_GEMv05: Hippurate metabolism
Organism: Haemonchus contortus
2 reactions.

1. Benzoyl Coenzyme A Formation
   ATP + CoA + benzoate => AMP + PPi + Benzoyl Coenzyme A  (mitochondria)
   Evidence: PMID 20849615, 23342949

2. Hippurate (Benzoylglycinate) Formation
   glycine + Benzoyl Coenzyme A => CoA + H+ + hippurate  (mitochondria)
   Evidence: PMID 20849615, 23342949